acyl-[acyl-carrier protein]--UDP-2-acetamido-3-amino-2,3-dideoxy-alpha-D-glucopyranose N-acyltransferase
Rhea reaction RHEA:69472

Enzyme classification: EC 2.3.1.305, acyl-[acyl-carrier protein]--UDP-2-acetamido-3-amino-2,3-dideoxy-alpha-D-glucopyranose N-acyltransferase
Equation: UDP-2-acetamido-3-amino-2,3-dideoxy-alpha-D-glucopyranose + a (3R)-hydroxyacyl-[ACP] = a UDP-2-acetamido-3-{[(3R)-3-hydroxyacyl]amino}-2,3-dideoxy-alpha-D-glucopyranose + holo-[ACP] + H(+)
Left side:
- UDP-2-acetamido-3-amino-2,3-dideoxy-alpha-D-glucopyranose [UDP-2-acetamido-3-ammonio-2,3-dideoxy-α-D-glucopyranose(1−)]: CHEBI:184123; formula C17H27N4O16P2, charge -1; SMILES CC(=O)N[C@H]1[C@@H](OP(=O)([O-])OP(=O)([O-])OC[C@H]2O[C@@H](n3ccc(=O)[nH]c3=O)[C@H](O)[C@@H]2O)O[C@H](CO)[C@@H](O)[C@@H]1[NH3+]
- a (3R)-hydroxyacyl-[ACP]: GENERIC:9945; reactive part (3R)-hydroxyacyl-pantetheine-4-phosphorylserine residue (CHEBI:78827)
Right side:
- a UDP-2-acetamido-3-{[(3R)-3-hydroxyacyl]amino}-2,3-dideoxy-alpha-D-glucopyranose [UDP-2-acetamido-3-{[(3R)-3-hydroxyacyl]amino}-2,3-dideoxy-α-D-glucopyranose(2−)]: CHEBI:184117; formula C20H29N4O18P2R, charge -2; SMILES *[C@@H](O)CC(=O)N[C@H]1[C@H](O)[C@@H](CO)O[C@H](OP(=O)([O-])OP(=O)([O-])OC[C@H]2O[C@@H](n3ccc(=O)[nH]c3=O)[C@H](O)[C@@H]2O)[C@@H]1NC(C)=O
- holo-[ACP]: GENERIC:9685; reactive part O-(pantetheine-4'-phosphoryl)-L-serine residue (CHEBI:64479)
- H(+) [hydron]: CHEBI:15378; formula H, charge 1; SMILES [H+]
Reaction SMILES (left to right): CC(=O)N[C@H]1[C@@H](OP(=O)([O-])OP(=O)([O-])OC[C@H]2O[C@@H](N3C=CC(=O)NC3=O)[C@H](O)[C@@H]2O)O[C@H](CO)[C@@H](O)[C@@H]1[NH3+].*N[C@@H](COP(=O)([O-])OCC(C)(C)[C@@H](O)C(=O)NCCC(=O)NCCSC(=O)C[C@@H](*)O)C(*)=O>>*[C@@H](O)CC(=O)N[C@H]1[C@H](O)[C@@H](CO)O[C@H](OP(=O)([O-])OP(=O)([O-])OC[C@H]2O[C@@H](N3C=CC(=O)NC3=O)[C@H](O)[C@@H]2O)[C@@H]1NC(C)=O.*N[C@@H](COP(=O)([O-])OCC(C)(C)[C@@H](O)C(=O)NCCC(=O)NCCS)C(*)=O.[H+]
Status: approved, chemically balanced.
Cross-references: MetaCyc RXN2B4Q-48

Literature: PMID:15044493, PMID:19456129
